# Malonyl-CoA Decarboxylase Deficiency (SMP0000502, PW000478)

Organism: Homo sapiens
Category: Metabolite Pathway / Disease

## Steps
1. L-Valine => (S)-Methylmalonic acid semialdehyde; in Mitochondrial Matrix
2. NAD + (S)-Methylmalonic acid semialdehyde + Coenzyme A + Water => Propionyl-CoA + NADH + Hydrogen carbonate; enzyme: Methylmalonate-semialdehyde dehydrogenase [acylating], mitochondrial (ALDH6A1); in Cytosol
3. Adenosine triphosphate + Propionyl-CoA + Hydrogen carbonate => S-Methylmalonyl-CoA + Adenosine diphosphate + Hydrogen; enzyme: Propionyl-CoA carboxylase (PCCA, PCCB); EC 6.4.1.3; in Cytosol
4. S-Methylmalonyl-CoA => R-Methylmalonyl-CoA; enzyme: Methylmalonyl-CoA epimerase, mitochondrial (MCEE); EC 5.1.99.1; in Mitochondrial Matrix
5. R-Methylmalonyl-CoA <=> Succinyl-CoA; in Mitochondrion
6. Adenosine monophosphate + Propionyl-CoA + Pyrophosphate <=> Propinol adenylate + Adenosine triphosphate + Pantetheine; enzyme: Acetyl-coenzyme A synthetase 2-like, mitochondrial (ACSS1); EC 6.2.1.1; in Cytosol
7. Propinol adenylate <=> Adenosine monophosphate + Propionic acid; enzyme: Acyl-CoA synthetase short-chain family member 3, mitochondrial (ACSS3); EC 6.2.1.1; in Cytosol
8. Propinol adenylate + Adenosine triphosphate + Pantetheine <=> Adenosine monophosphate + Propionyl-CoA + Pyrophosphate; enzyme: Acyl-CoA synthetase short-chain family member 3, mitochondrial (ACSS3); EC 6.2.1.1; in Cytosol
9. Propinol adenylate <=> Adenosine monophosphate + Propionic acid; enzyme: Acetyl-coenzyme A synthetase 2-like, mitochondrial (ACSS1); EC 6.2.1.1; in Cytosol
10. Water + (S)-Methylmalonic acid semialdehyde + NAD => Methylmalonic acid + NADH; in Mitochondrial Matrix
11. Oxoglutaric acid + β-Alanine => L-Glutamic acid + Malonic semialdehyde; enzyme: 4-aminobutyrate aminotransferase, mitochondrial (ABAT); in Cytosol
12. NAD + Coenzyme A + Malonic semialdehyde => Carbon dioxide + Acetyl-CoA + NADH; enzyme: Methylmalonate-semialdehyde dehydrogenase [acylating], mitochondrial (ALDH6A1); in Mitochondrion
13. Adenosine triphosphate + Acetyl-CoA + Hydrogen carbonate => Adenosine diphosphate + Malonyl-CoA + Phosphoric acid; enzyme: Acetyl-CoA carboxylase 1 (ACACA); in Cytosol
14. Malonyl-CoA => Carbon dioxide + Acetyl-CoA; enzyme: Malonyl-CoA decarboxylase, mitochondrial (MLYCD); EC 4.1.1.9; in Cytosol
15. 2 Acetyl-CoA <=> Acetoacetyl-CoA + Coenzyme A; enzyme: Acetyl-CoA acetyltransferase, mitochondrial (ACAT1); EC 2.3.1.9; in Mitochondrion
16. Malonyl-CoA <=> Malonyl-CoA semialdehyde; in Cytosol
17. Malonyl-CoA semialdehyde <=> 3-Hydroxypropionyl-CoA; in Mitochondrial Matrix
18. 3-Hydroxypropionyl-CoA <=> Acrylyl-CoA + Water; enzyme: Enoyl-CoA hydratase, mitochondrial (ECHS1); EC 4.2.1.17; in Cytosol
19. Acrylyl-CoA + electron-transfer flavoprotein <=> Propionyl-CoA + Reduced electron-transfer flavoprotein; enzyme: Medium-chain specific acyl-CoA dehydrogenase, mitochondrial (ACADM); EC 1.3.8.7; in Cytosol
20. 3-Hydroxypropionyl-CoA + Water <=> Coenzyme A + Hydroxypropionic acid; enzyme: 3-hydroxyisobutyryl-CoA hydrolase, mitochondrial (HIBCH); EC 3.1.2.4; in Cytosol
21. 2-Hydroxybutyric acid + NAD <=> 2-Ketobutyric acid + NADH + Hydrogen Ion; enzyme: L-lactate dehydrogenase A-like 6B (LDHAL6B); EC 1.1.1.27; in Mitochondrial Matrix
22. Coenzyme A + 2-Ketobutyric acid + NAD => Propionyl-CoA + NADH; enzyme: branched-chain alpha-keto dehydrogenase complex (DBT, DLD, BCKDHA, BCKDHB); EC 2.3.1.168; in Mitochondrial Matrix

## Linked pathways
Intestinal Microflora via Hydroxypropionic acid, Propionic acid; Tricarboxylate Transport System via Citric acid, Acetyl-CoA; Valine, Leucine, and Isoleucine Degradation (SMP0000032) via Propionyl-CoA; Citric Acid Cycle (SMP0000057) via Succinyl-CoA; Pyruvate Metabolism (SMP0000060) via Acetyl-CoA; Cysteine and Methionine Metabolism via 2-Ketobutyric acid; Glycine, Serine, and Threonine Metabolism via 2-Ketobutyric acid; Pantothenate and CoA Biosynthesis (SMP0000027) via β-Alanine

## Proteins
Enoyl-CoA hydratase, mitochondrial (ECHS1, P30084); Acyl-CoA synthetase short-chain family member 3, mitochondrial (ACSS3, Q9H6R3); 2-oxoisovalerate dehydrogenase subunit alpha, mitochondrial (BCKDHA, P12694); 2-oxoisovalerate dehydrogenase subunit beta, mitochondrial (BCKDHB, P21953); Medium-chain specific acyl-CoA dehydrogenase, mitochondrial (ACADM, P11310); Acetyl-CoA acetyltransferase, mitochondrial (ACAT1, P24752); 4-aminobutyrate aminotransferase, mitochondrial (ABAT, P80404); Malonyl-CoA decarboxylase, mitochondrial (MLYCD, O95822); Methylmalonyl-CoA epimerase, mitochondrial (MCEE, Q96PE7); Propionyl-CoA carboxylase alpha chain, mitochondrial (PCCA, P05165); Propionyl-CoA carboxylase beta chain, mitochondrial (PCCB, P05166); 3-hydroxyisobutyryl-CoA hydrolase, mitochondrial (HIBCH, Q6NVY1); L-lactate dehydrogenase A-like 6B (LDHAL6B, Q9BYZ2); Lipoamide acyltransferase component of branched-chain alpha-keto acid dehydrogenase complex, mitochondrial (DBT, P11182); Acetyl-CoA carboxylase 1 (ACACA, Q13085); Acetyl-coenzyme A synthetase 2-like, mitochondrial (ACSS1, Q9NUB1); Methylmalonate-semialdehyde dehydrogenase [acylating], mitochondrial (ALDH6A1, Q02252); Dihydrolipoyl dehydrogenase, mitochondrial (DLD, P09622)

## Metabolites
(S)-Methylmalonic acid semialdehyde; 2-Hydroxybutyric acid; 2-Ketobutyric acid; 3-Hydroxypropionyl-CoA; Acetoacetyl-CoA; Acetyl-CoA; Acrylyl-CoA; Adenosine diphosphate; Adenosine monophosphate; Adenosine triphosphate; Carbon dioxide; Citric acid; Coenzyme A; Hydrogen; Hydrogen Ion; Hydrogen carbonate; Hydroxypropionic acid; L-Glutamic acid; L-Valine; Malonic semialdehyde; Malonyl-CoA; Malonyl-CoA semialdehyde; Methylmalonic acid; NAD; NADH; Oxoglutaric acid; Pantetheine; Phosphoric acid; Propinol adenylate; Propionic acid; Propionyl-CoA; Pyrophosphate; R-Methylmalonyl-CoA; Reduced electron-transfer flavoprotein; S-Methylmalonyl-CoA; Succinyl-CoA; Water; electron-transfer flavoprotein; β-Alanine

## Summary
Malonyl CoA decarboxylase deficiency, also claled MCD deficiency, is a rare inborn error of fatty acid metabolism and autosomal-recessive metabolic disorder, which is caused by a defective mitochondrial malonyl CoA decarboxylase due to reduced activity. Mitochondrial malonyl CoA decarboxylase catalyzes the conversion of intramitochondrial malonyl CoA to acetyl CoA, which is a key product that involve in many biochemical reactions. This disorder is characterized by a large accumulation of methylmalonic acid in the mitochondrial. Symptoms of the disorder include hypotonia (i.e. weak muscle tone), hypoglycemia (i.e. low blood sugar), diarrhea, seizures and vomiting. The Malonyl CoA decarboxylase deficiency is an extremely rare genetic disease happened in early childhood, which only less than 30 cases have been reported. There is currently no cure for Malonyl CoA decarboxylase deficiency, treatment involves managing the disorder's symptoms.

## References
PMID 6145813, PMID 8259873, PMID 16752391, PMID 11481338, PMID 15815621, PMID 1980486, PMID 1670635, PMID 2567699, PMID 10417274, PMID 10455107, PMID 9869665, PMID 7732023, PMID 12810950, PMID 15333468, PMID 1979337, PMID 1684944